# histidine transporter
KEGG ortholog K16234
Symbol: hutT

[Functional classification]
KEGG Orthology (KO) > Brite Hierarchies > Protein families: signaling and cellular processes > Transporters
Transporters > Other transporters > Electrochemical potential-driven transporters

[Genes in model organisms]
Pseudomonas aeruginosa PAO1: PA5097

[Cross-references]
COG: COG1113
TC: 2.A.3.1.9

[References]
Jack DL et al. The amino acid/polyamine/organocation (APC) superfamily of transporters specific for amino acids, polyamines and organocations. Microbiology 146 ( Pt 8):1797-814 (2000) PMID:10931886
